NrdR regulon
Ralstonia eutropha JMP134, RegPrecise 3

Biological process: Deoxyribonucleotide biosynthesis
Effector: Deoxyribonucleotides
Regulator family: NrdR
Regulator locus tag: Reut_A0789
Regulog: NrdR - Ralstonia
Regulator type: Transcription factor
Regulation mode: repressor
Size: 2 genes in 1 operons
Method: comparative genomics reconstruction; positions are relative to the first gene's start codon

Regulated operons:
- nrdA-nrdB. Site: CCACTATATCTAGTAG at -239 (score 4.9). Genes: nrdA (Reut_A2941): Ribonucleotide reductase of class Ia (aerobic), alpha subunit (EC 1.17.4.1); nrdB (Reut_A2940): Ribonucleotide reductase of class Ia (aerobic), beta subunit (EC 1.17.4.1).
